A drug

Properties
* Formula: C11H12NO4PS2
* Exact mass: 316.9945
* Mol weight: 317.33

Efficacy
* Insecticide, Acetylcholinesterase inhibitor

Targets
* acetylcholinesterase (AChE)

Name of this drug: Phosmet (BAN)
KEGG drug D08372
Also called: Poron (TN); Del-Phos (TN)

Comment
* organophosphorus compound
* Same as: C18756

Cross-references
* CAS: 732-11-6
* PubChem: 96025058
* ChEBI: 38786
* LigandBox: D08372
